Synthetic gene circuit regulated by malonyl-CoA
Systematic engineering of Escherichia coli for biosynthesis of 3-hydroxypropionic acid from glucose and malonate. Yingying Wang, et al. BMC Biotechnol. 2026;26(NA). PMC13134296, F4

Schematic representation of synthetic gene circuit regulated by malonyl-CoA. fapO, fapR repressor binding site. fapR, fatty acid biosynthetic pathway repressor in B. subtilis
